MNXR114169: 5-(hydroxymethyl)furfural oxidase

Reaction: 2-(dihydroxymethyl)-5-formylfuran + O2 = H(+) + H2O2 + 2-carboxy-5-formylfuran
Mass and charge balanced.
Compounds:
- 2-(dihydroxymethyl)-5-formylfuran (MNXM145725; chebi:83386), C6H6O4, charge 0, SMILES O=CC1=CC=C(C(O)O)O1
- O2 (MNXM735438; chebi:15379), O2, charge 0, SMILES O=O
- H(+) (MNXM1; mnx:PROTON), H, charge 1, SMILES [H+]
- H2O2 (MNXM732620; chebi:16240), H2O2, charge 0, SMILES [H]OO[H]
- 2-carboxy-5-formylfuran (MNXM97412; chebi:83387), C6H3O4, charge -1, SMILES O=CC1=CC=C(C(=O)[O-])O1
EC numbers: 1.1.3.47 (5-(hydroxymethyl)furfural oxidase)

The same reaction in each source database:
- KEGG R10855: 5-(Dihydroxymethyl)furan-2-carbaldehyde + Oxygen <=> 5-Formyl-2-furoate + Hydrogen peroxide
- MetaCyc RXN-13091: 5-(dihydroxymethyl)furan-2-carbaldehyde + dioxygen => 5-formylfuran-2-carboxylate + hydrogen peroxide + H+
- Rhea 43512: 2-(dihydroxymethyl)-5-formylfuran + O2 = 2-carboxy-5-formylfuran + H2O2 + H(+)
- ModelSEED rxn47191: O2 + 5-(dihydroxymethyl)furan-2-carbaldehyde = H2O2 + H+ + 5-formyl-2-furoate
